ZBTB38: innate immunity interactions
Curated in InnateDB. Organism: Homo sapiens.

- ZBTB38 interacts with IPO7 (physical association). anti bait coimmunoprecipitation, epithelial cell, embryonic kidney cell line, PMID 26186194
- ZBTB38 interacts with LRR1 (physical association). anti bait coimmunoprecipitation, epithelial cell, embryonic kidney cell line, PMID 26186194
- ZBTB38 interacts with NEMF (physical association). anti bait coimmunoprecipitation, epithelial cell, embryonic kidney cell line, PMID 26186194
- ZBTB38 interacts with SIRT1 (physical association). anti bait coimmunoprecipitation, epithelial cell, embryonic kidney cell line, PMID 26186194
- ZBTB38 interacts with TRIM26 (physical association). anti bait coimmunoprecipitation, epithelial cell, embryonic kidney cell line, PMID 26186194
- ZBTB38 interacts with ZCCHC17 (physical association). anti bait coimmunoprecipitation, epithelial cell, embryonic kidney cell line, PMID 26186194